Tetrahydrofolate interconversion in Cereibacter sphaeroides (strain ATCC 17023 / DSM 158 / JCM 6121 / CCUG 31486 / LMG 2827 / NBRC 12203 / NCIMB 8253 / ATH 2.4.1.) (Rhodobacter sphaeroides)

Class: One-carbon metabolism

Member: Formate--tetrahydrofolate ligase, gene fhs (RHOS4_22690), UniProt Q3J047, EC 6.3.4.3
  (6S)-5,6,7,8-tetrahydrofolate + formate + ATP = (6R)-10-formyltetrahydrofolate + ADP + phosphate [RHEA:20221]
  Evidence for the pathway: by sequence model
Member: Bifunctional protein FolD, gene folD (RHOS4_22670), UniProt Q3J049, EC 1.5.1.5, 3.5.4.9
  (6R)-5,10-methylene-5,6,7,8-tetrahydrofolate + NADP(+) = (6R)-5,10-methenyltetrahydrofolate + NADPH [RHEA:22812]
  (6R)-5,10-methenyltetrahydrofolate + H2O = (6R)-10-formyltetrahydrofolate + H(+) [RHEA:23700]
  Evidence for the pathway: by sequence model
Member: Serine hydroxymethyltransferase, gene glyA (RHOS4_24340), UniProt Q3IZN2, EC 2.1.2.1
  (6R)-5,10-methylene-5,6,7,8-tetrahydrofolate + glycine + H2O = (6S)-5,6,7,8-tetrahydrofolate + L-serine [RHEA:15481]
  Cofactors: pyridoxal 5'-phosphate
  Location: Cytoplasm
  Function: Catalyzes the reversible interconversion of serine and glycine with tetrahydrofolate (THF) serving as the one-carbon carrier. This reaction serves as the major source of one-carbon groups required for the biosynthesis of purines, thymidylate, methionine, and other important biomolecules. Also exhibits THF-independent aldolase activity toward beta-hydroxyamino acids, producing glycine and aldehydes, via a retro-aldol mechanism.
  Evidence for the pathway: by sequence model
